Causal activity model. Organism: Homo sapiens, Hepatitis B virus C/ayr human/Japan/Okamoto.

1. ubiquitin-like ligase-substrate adaptor activity, enabled by X [direct assay: PMID 28095508]
   input: DDB1 [PMID 27626656]; SMC5 [PMID 27626656]; SMC6 [PMID 27626656]
   occurs in: host cell nucleus [PMID 28095508]
   part of: viral DNA genome replication [PMID 28095508]
   directly positively regulates (+) step 2 (DDB1 cullin family protein binding) [direct assay: PMID 28095508]
2. cullin family protein binding, enabled by DDB1 [physical interaction: PMID 14739464]
   input: CUL4A [PMID 10585395]
   occurs in: nucleus [PMID 18593899]
   part of: positive regulation of protein catabolic process [PMID 16949367]
   directly positively regulates (+) step 3 (CUL4A ubiquitin protein ligase binding) [physical interaction: PMID 14739464]
3. ubiquitin protein ligase binding, enabled by CUL4A [direct assay: PMID 11027288]
   occurs in: nucleus [PMID 11027288]
   part of: positive regulation of protein catabolic process [PMID 11027288]
   directly positively regulates (+) step 4 (RBX1 ubiquitin protein ligase activity) [direct assay: PMID 11027288]
4. ubiquitin protein ligase activity, enabled by RBX1 [direct assay: PMID 27626656]
   input: SMC5 [PMID 27626656]; SMC6 [PMID 27626656]
   occurs in: nucleus [PMID 27626656]
   part of: positive regulation of protein catabolic process [PMID 27626656]
   directly negatively regulates (-) step 6 (SMC5 DNA secondary structure binding); step 5 (SMC6 DNA secondary structure binding)
5. DNA secondary structure binding, enabled by SMC6 [direct assay: PMID 28095508]
   occurs in: nucleus [PMID 28095508]
   part of: host-mediated suppression of viral genome replication [PMID 28095508]
6. DNA secondary structure binding, enabled by SMC5 [direct assay: PMID 28095508]
   occurs in: nucleus [PMID 28095508]
   part of: host-mediated suppression of viral genome replication [PMID 28095508]

Gene products: CUL4A, DDB1, RBX1, SMC5, SMC6, X

Model: HBV-HBX inhibition of Smad5/6 via DDB1/CUL4A (Human-Hepadnavirus)